Organism: Proteus mirabilis (strain HI4320)

Sub-pathway: 2-hydroxy-3-oxobutyl phosphate from D-ribulose 5-phosphate
Step 1 of 1: 3,4-dihydroxy-2-butanone 4-phosphate synthase, gene ribB (PMI2353), UniProt B4EW41, EC 4.1.99.12
  D-ribulose 5-phosphate = (2S)-2-hydroxy-3-oxobutyl phosphate + formate + H(+) [RHEA:18457]
  Cofactors: Mg(2+), Mn(2+)
  Evidence for the pathway: by sequence model

Sub-pathway: 5-amino-6-(D-ribitylamino)uracil from GTP
Step 1 of 4: GTP cyclohydrolase-2, gene ribA (PMI1317), UniProt B4EW08, EC 3.5.4.25
  GTP + 4 H2O = 2,5-diamino-6-hydroxy-4-(5-phosphoribosylamino)-pyrimidine + formate + 2 phosphate + 3 H(+) [RHEA:23704]
  Cofactors: Zn(2+)
  Function: Catalyzes the conversion of GTP to 2,5-diamino-6-ribosylamino-4(3H)-pyrimidinone 5'-phosphate (DARP), formate and pyrophosphate.
  Evidence for the pathway: by sequence model

Sub-pathway: riboflavin from 2-hydroxy-3-oxobutyl phosphate and 5-amino-6-(D-ribitylamino)uracil
Step 1 of 2: 6,7-dimethyl-8-ribityllumazine synthase, gene ribH (PMI0082), UniProt B4EU19, EC 2.5.1.78
  (2S)-2-hydroxy-3-oxobutyl phosphate + 5-amino-6-(D-ribitylamino)uracil = 6,7-dimethyl-8-(1-D-ribityl)lumazine + phosphate + 2 H2O + H(+) [RHEA:26152]
  Function: Catalyzes the formation of 6,7-dimethyl-8-ribityllumazine by condensation of 5-amino-6-(D-ribitylamino)uracil with 3,4-dihydroxy-2-butanone 4-phosphate. This is the penultimate step in the biosynthesis of riboflavin.
  Evidence for the pathway: by sequence model

Pathway: riboflavin biosynthesis (cofactor biosynthesis) in Proteus mirabilis (strain HI4320).
